MNXR122639: reaction in the MetaNetX namespace

Reaction: UDP + a glucuronoxylan = UDP-alpha-D-glucuronate + a (1->4)-beta-D-xylan
Not balanced or not checked.
Compounds:
- UDP (MNXM1102128; chebi:58223), C9H11N2O12P2, charge -3, SMILES O=C1C=CN([C@@H]2O[C@H](COP(=O)([O-])OP(=O)([O-])[O-])[C@@H](O)[C@H]2O)C(=O)N1
- a glucuronoxylan (MNXM739939; metacycM:Glucuronoxylans), C32H46O29*2, charge -2, SMILES [*]O[C@@H]1OC[C@@H](O[C@@H]2OC[C@@H](O[C@@H]3OC[C@@H](O[C@@H]4OC[C@@H](O[*])[C@H](O[C@H]5O[C@H](C(=O)[O-])[C@@H](O)[C@H](O)[C@H]5O)[C@H]4O)[C@H](O)[C@H]3O[C@H]3O[C@H](C(=O)[O-])[C@@H](O)[C@H](O)[C@H]3O)[C@H](O)[C@H]2O)[C@H](O)[C@H]1O
- UDP-alpha-D-glucuronate (MNXM1104890; chebi:58052), C15H19N2O18P2, charge -3, SMILES O=C1C=CN([C@@H]2O[C@H](COP(=O)([O-])OP(=O)([O-])O[C@H]3O[C@H](C(=O)[O-])[C@@H](O)[C@H](O)[C@H]3O)[C@@H](O)[C@H]2O)C(=O)N1
- a (1->4)-beta-D-xylan (MNXM728125; metacycM:1-4-beta-Xylan), C20H32O17*2, charge 0, SMILES [*]O[C@@H]1OC[C@@H](O[C@@H]2OC[C@@H](O[C@@H]3OC[C@@H](O[C@@H]4OC[C@@H](O[*])[C@H](O)[C@H]4O)[C@H](O)[C@H]3O)[C@H](O)[C@H]2O)[C@H](O)[C@H]1O
EC numbers: 2.4.1

The same reaction in each source database:
- MetaCyc RXN-9094: UDP-alpha-D-glucuronate + a (1->4)-beta-D-xylan => a glucuronoxylan + UDP
